quinoline yellow
Mus musculus, Comparative Toxicogenomics Database, MeSH C019303

Effects on cell and tissue processes:
- aptiganel inhibits the reaction [quinoline yellow results in increased negative regulation of neuron projection arborization], in Cell Line, Tumor, Neurites (PMID 16352620)
- Aspartame promotes the reaction [quinoline yellow results in increased negative regulation of neuron projection arborization], in Cell Line, Tumor, Neurites (PMID 16352620)
- quinoline yellow results in increased negative regulation of neuron projection arborization, in Cell Line, Tumor, Neurites (PMID 16352620)
